PCDHB3
Organism: Homo sapiens
Identifier: Q9Y5E6
Protein name: Protocadherin beta-3

Regulation collected from pathway and interaction resources:
PCDHB3 (Protocadherin beta-3) acts on PCDHB3 [CellChatDB; PMID 32694982, 35253643]

Intercellular roles and location: adhesion, cell adhesion, cell surface, cell surface ligand, intracellular, plasma membrane, plasma membrane transmembrane, receptor, transmembrane, transmembrane predicted